Compound: 4-Hydroxy-3-nitrosobenzamide
KEGG compound C12114

[Properties]
* Formula: C7H6N2O3
* Exact mass: 166.0378
* Mol weight: 166.1341

[Cross-references]
* PubChem: 14261
* ChEBI: 29487
* NIKKAJI: J792.352J
